MNXR185030: reaction in the MetaNetX namespace

Reaction: CoA + Linoleoyl-[glycerolipid] = RH + (9Z,12Z)-octadecadienoyl-CoA
Not balanced or not checked.

The same reaction in each source database:
- ModelSEED rxn43233: Linoleoyl-CoA + RH = CoA + Linoleoyl-groups
